Organism: Arabidopsis thaliana
Source: AraCyc 15.0

Reactions in order:
1. (2E,6E)-farnesyl diphosphate => (E,E)-α-farnesene + diphosphate (EC 4.2.3.46)
   enzyme: (E,E)-α-farnesene synthase, encoded by TPS03 (AT4G16740.1); Km (2E,6E)-farnesyl diphosphate 2.6 µM; evidence: experimental, PMID 20463089. Note: In the presence of FPP, along with the major product, (E,E)-α-farnesene, small amounts of (Z,E)-α-farnesene and (E,E)-β-farnesene are produced during in vitro enzyme assays using recombinant TPS03 [PMID 20463089].  The Vmax for this reaction was 72.4 +/- 1.2 pkat mg^-1, the kcat was 4.8 x 10^-3 +/- 8.0 x 10^-5 s^-1, and the kcat/Km was 1.82 +/- 0.05 s^-1 mM^-1 [PMID 20463089].
   enzyme: α-farnesene synthase, encoded by AT4G16730.1; evidence: computational
2. (2E,6E)-farnesyl diphosphate => (E)-β-farnesene + diphosphate (EC 4.2.3.47)
   enzyme: (E)-β-farnesene synthase, encoded by AT5G44630.1; located in cytosol; evidence: experimental, PMID 15918888
3. (2E,6E)-farnesyl diphosphate => (Z,E)-α-farnesene + diphosphate (EC 4.2.3)
   no enzyme is linked to this step in the database
   follows step 1

Genes (3): TPS03, TPS02, AT5G44630

The pathway described above is: farnesene biosynthesis

Identifier: PWY-5725
Pathway class: Generation of Precursor Metabolite and Energy; Sesquiterpenoid Biosynthesis
Linked pathways: (2E,6E)-farnesyl diphosphate -> trans, trans-farnesyl diphosphate biosynthesis
Evidence: experimental
References: PMID 15918888

Summary:
Farnesenes are a group of closely related sesquiterpenoids and occur as α- and β- isomers. The α-farnesene can exist in four isomeric forms, (E,E)-α-farnesene, (E,Z), (Z,Z), and (Z,E)-α-farnesene, of these, the most abundant one is (E,E)-alpha;-farnesene.

(E,E)-α-farnesene is produced by a number of plant tissues in response to herbivory, wounding, pathogen and general defense [PMID 15896363] and it is emitted as an attractant in codling moth and is a sex pheromone in mice [PMID 1798765]. There is also evidence for differential levels of α-farnesene emissions from the flowers of various ecotypes of Arabidopsis, but it is unclear whether this is the E,E or E,Z form of the compound [PMID 15918888]. 

(E)-β-farnesene is regarded as an alarm pheromone of aphids and wild potato (S. barthaultii) releases this compound from its trichomes as a defense against aphids. This compound can also be detected in the set of volatiles emitted from Arabidopsis flowers [PMID 15918888].

Biosynthesis of (E,E)-α-farnesene has been extensively studied in apples as they result in a serious physiological condition called scald, affecting the commercial aspects of fruit storage and saleability [PMID 14740213]. Accumulation of (E,E)-α-farnesene is in the the epidermal and hypodermal cell layers of fruits, and high levels are reported in the epicuticular coating of scald-susceptible apples during the first weeks of storage [PMID 14740213]. Farnesenes are synthesized via the mevalonate pathway I through trans, trans-farnesyl diphosphate biosynthesis and the final rate limiting enzyme (farnesene synthase) converts (2E,6E)-farnesyl diphosphate into farnesene.
